Signed pathway graph from Reactome. Organism: Homo sapiens.

- ADP activates or gives rise to (+) TXN; H2O; dADP
- CDP activates or gives rise to (+) H2O; dCDP; TXN
- GDP activates or gives rise to (+) TXN; H2O; dGDP
- UDP activates or gives rise to (+) dUDP; H2O; TXN
- ribonucleotide reductase M2B (TP53 inducible) variant activates or gives rise to (+) dGDP; dADP; TXN
- TXN activates or gives rise to (+) dUDP; dGDP; TXN; dADP; H2O; dCDP

Genes (1): TXN

Pathway: Reduction of nuclear ribonucleoside 5'-diphosphates to deoxyribonucleoside 5'-diphosphates (thioredoxin)